Transport systems of one family in the Transporter Classification Database (Putative transport proteins).

Rim21 pH and membrane lipid asymmetry sensor of 533 aas and 7 TMSs (Obara and Kihara 2016).
Example: Rim21 of Saccharomyces cerevisiae
Protein: RIM21 (P48565) - pH-response regulator protein palH/RIM21 - Saccharomyces cerevisiae (strain ATCC 204508 / S288c) (Baker's yeast) - 6 TMS - Cell membrane / Multi-pass membrane protein

The PalH pH sensor of 760 aas and 7 TMSs (Peñalva et al. 2014) PalH mechanistically resembles mammalian GPCRs that signal via arrestins (Lucena-Agell et al. 2016). PalH is involved in developmental competence - the capacity to respond to induction of asexual development (Noble et al. 2016).
Example: PalH of Emericella nidulans (Aspergillus nidulans)
Protein: palH (Q9P904) - pH-response regulator protein palH/RIM21 - Aspergillus nidulans (strain FGSC A4 / ATCC 38163 / CBS 112.46 / NRRL 194 / M139) (Emericella nidulans) - 5 TMS - Cell membrane / Multi-pass membrane protein

PalH/Rim21 homologue of 562 aas and 7 TMSs.
Example: PalH/Rim21 homologue of Yarrowia lipolytica (Yeast) (Candida lipolytica)
Protein: Q6CFI5 - YALI0B06710p - Yarrowia lipolytica (strain CLIB 122 / E 150) (Yeast) - 6 TMS

Putative pH sensor, Dfg16p, of 571 aas and 7 TMSs.
Example: Dfg16p of Candida albicans (Yeast)
Protein: A5H0X7 - Putative pH sensor Dfg16p - Candida albicans (Yeast) - 7 TMS

Name of this entry: The 7 TMS pH Sensor Rim21/PalH (Rim21/PalH) Family (TC 9.B.213).